1-deoxy-D-xylulose 5-phosphate biosynthesis in Clostridium acetobutylicum (strain ATCC 824 / DSM 792 / JCM 1419 / IAM 19013 / LMG 5710 / NBRC 13948 / NRRL B-527 / VKM B-1787 / 2291 / W)

Class: Metabolic intermediate biosynthesis

Sub-pathway: 1-deoxy-D-xylulose 5-phosphate from D-glyceraldehyde 3-phosphate and pyruvate
Step 1 of 1: 1-deoxy-D-xylulose-5-phosphate synthase, gene dxs (CA_C2077), UniProt Q97HD5, EC 2.2.1.7
  D-glyceraldehyde 3-phosphate + pyruvate + H(+) = 1-deoxy-D-xylulose 5-phosphate + CO2 [RHEA:12605]
  Cofactors: Mg(2+), thiamine diphosphate
  Function: Catalyzes the acyloin condensation reaction between C atoms 2 and 3 of pyruvate and glyceraldehyde 3-phosphate to yield 1-deoxy-D-xylulose-5-phosphate (DXP).
  Evidence for the pathway: by sequence model
